# ILF2 (interleukin enhancer binding factor 2)

Organism: Homo sapiens
Source: CollecTRI2
Regulator class: candidate transcription cofactor
Content: signed links from curated resources and from text mining of abstracts (ExTRI2); counts in brackets are statements of an increase or a decrease

Activated targets (26):
- HBB (hemoglobin subunit beta): ExTRI2; PMID 20808282
- RAC1 (Rac family small GTPase 1): ExTRI2; PMID 30550728
- SOX2 (SRY-box transcription factor 2): ExTRI2 (3 up, 0 down); PMID 36717549, 33975879
- BRCA1 (BRCA1 DNA repair associated): ExTRI2; PMID 37298108
- SALL4 (spalt like transcription factor 4): ExTRI2; PMID 33975879
- EGR1 (early growth response 1): ExTRI2; PMID 31022259
- YWHAE (tyrosine 3-monooxygenase/tryptophan 5-monooxygenase activation protein epsilon): ExTRI2 (2 up, 0 down); PMID 30550728
- BCL2 (BCL2 apoptosis regulator): ExTRI2 (2 up, 0 down); PMID 27556459, 32748330, 26573128
- ILF3 (interleukin enhancer binding factor 3): ExTRI2, TRRUST; PMID 11739746, 18458058
- NANOG (Nanog homeobox): ExTRI2; PMID 33975879
- RAD50 (RAD50 double strand break repair protein): ExTRI2; PMID 34709752
- CASP1 (caspase 1): ExTRI2; PMID 32748330
- FOS (Fos proto-oncogene, AP-1 transcription factor subunit): ExTRI2; PMID 31022259
- FTO (FTO alpha-ketoglutarate dependent dioxygenase): ExTRI2; PMID 37840133
- EGFR (epidermal growth factor receptor): ExTRI2 (2 up, 0 down); PMID 27519414
- CRBN (cereblon): ExTRI2; PMID 33197925
- APOBEC3B (apolipoprotein B mRNA editing enzyme catalytic subunit 3B): ExTRI2 (2 up, 0 down); PMID 35145187
- MYC (MYC proto-oncogene, bHLH transcription factor): ExTRI2; PMID 32748330
- BIRC2 (baculoviral IAP repeat containing 2): ExTRI2; PMID 19893574, 27556459
- HIF1A (hypoxia inducible factor 1 subunit alpha): ExTRI2 (4 up, 0 down); PMID 30555573, 35188449
- PCNA (proliferating cell nuclear antigen): ExTRI2; PMID 26276310
- MIR144 (microRNA 144): ExTRI2; PMID 35801921
- ACRV1 (acrosomal vesicle protein 1): ExTRI2, TRRUST (6 up, 0 down); PMID 17942973
- IFITM3 (interferon induced transmembrane protein 3): ExTRI2; PMID 34054851
- ATM (ATM serine/threonine kinase): ExTRI2; PMID 34709752
- IL2 (interleukin 2): ExTRI2, TRRUST (3 up, 0 down); PMID 9065434, 21109006, 15817156, 17129403, 16533607, 14565858

Repressed targets (10):
- CASP3 (caspase 3): ExTRI2; PMID 26573128
- CASP8 (caspase 8): ExTRI2; PMID 32748330
- CDKN1A (cyclin dependent kinase inhibitor 1A): ExTRI2 (0 up, 6 down); PMID 23208500, 32748330, 26573128, 26240280
- FAS (Fas cell surface death receptor): ExTRI2 (0 up, 2 down); PMID 32748330
- IL13 (interleukin 13): ExTRI2 (4 up, 1 down); PMID 20051514, 32748330
- LILRB1 (leukocyte immunoglobulin like receptor B1): ExTRI2; PMID 30060955
- PEX11B (peroxisomal biogenesis factor 11 beta): ExTRI2; PMID 17129403
- PTEN (phosphatase and tensin homolog): ExTRI2 (0 up, 2 down); PMID 31423236
- SMAD4 (SMAD family member 4): ExTRI2; PMID 17129403
- TP53 (tumor protein p53): ExTRI2 (0 up, 5 down); PMID 23208500, 32748330, 26573128

Targets with no sign in the literature, given a positive sign by the database's default rules (10):
- HUWE1 (HECT, UBA and WWE domain containing E3 ubiquitin protein ligase 1): ExTRI2; PMID 37298108
- VEGFA (vascular endothelial growth factor A): ExTRI2; PMID 29040738
- BAX (BCL2 associated X, apoptosis regulator): ExTRI2; PMID 27556459
- MIF (macrophage migration inhibitory factor): ExTRI2; PMID 31619507
- ELF3 (E74 like ETS transcription factor 3): ExTRI2; PMID 36457025
- CCNE1 (cyclin E1): ExTRI2; PMID 31612313
- TXNIP (thioredoxin interacting protein): ExTRI2; PMID 17129403
- BOK (BCL2 family apoptosis regulator BOK): ExTRI2; PMID 27556459
- UBE2T (ubiquitin conjugating enzyme E2 T): ExTRI2; PMID 37298108
- PTGS1 (prostaglandin-endoperoxide synthase 1): ExTRI2; PMID 20112001
